Equation: a D-glucoside + [(1->2)-beta-D-glucosyl](n) = a beta-D-glucosyl-(1->2)-D-glucoside + [(1->2)-beta-D-glucosyl](n-1)
Participants:
- a D-glucoside [D-glucoside]: CHEBI:35436; formula C6H11O6R, charge 0; SMILES *OC1O[C@H](CO)[C@@H](O)[C@H](O)[C@H]1O
- [(1->2)-beta-D-glucosyl](n): POLYMER:11881; formula H2O(C6H10O5)n, charge (0)(0)n; polymer of CHEBI:27517
- a beta-D-glucosyl-(1->2)-D-glucoside [β-D-glucosyl-(1→2)-D-glucoside]: CHEBI:229541; formula C12H21O11R, charge 0; SMILES *OC1O[C@H](CO)[C@@H](O)[C@H](O)[C@H]1O[C@@H]1O[C@H](CO)[C@@H](O)[C@H](O)[C@H]1O
- [(1->2)-beta-D-glucosyl](n-1): POLYMER:11882; formula H2O(C6H10O5)n-1, charge (0)(0)n-1; polymer of CHEBI:27517
Status: approved, chemically balanced.

Enzymes curated in Swiss-Prot (1 proteins, 1 organisms):
- Ignavibacterium album (strain DSM 19864 / JCM 16511 / NBRC 101810 / Mat9-16): IALB_1185 (I0AIT9; experimental; PMID:35065074)

Literature: PMID:35065074

Enzyme classification: EC 2.4.1.391, beta-1,2-glucosyltransferase
Cross-references: MetaCyc RXN-23702; KEGG R13124
Rhea entry RHEA:78691.
